CD47: innate immunity interactions
Curated in InnateDB. Organism: Homo sapiens.

CD14 physically associates with CD47 (physical association; CD14 DNA). fluorescent resonance energy transfer, monocyte, PMID 11745332